SynGO synapse annotation of Frmpd4
Organism: Mus musculus
Type: Gene Ontology causal activity model
Rationale: Figure 1e: Immunogold electron microscopy showed FRMPD4 (also termed PDZD10, PDZK10, Preso, Preso1) gold particles enriched in and adjacent to the PSDs in the hippocampus. Figure 1d: Double immunofluorescent staining with confocal fluorescence microscopy of FRMPD4 and PSD95 (DLG4) showed co-localization at synaptic puncta in cultured hippocampal neurons. No co-localization was observed for GAD65.. Experimental description: mice were used throughout this study. "Preso1-/- mice were generated as follows." "Preso1 antibodies were generated in rabbits using the rat Preso1 C terminal 20 aa or 330 aa as antigens. The antibody from 20-aa antigen was used for immunoelectron microscopy (1:100)"
Gene products: Frmpd4

Annotated activities:
1. activity of Frmpd4 [cell-based assay, confocal microscopy, electron microscopy, immunodetection assay: PMID 22561452]
   occurs in: postsynaptic density (part of glutamatergic synapse (part of hippocampal formation)) [PMID 22561452]